RPS17A (SGD:S000004486)
GO-CAM causal activity model. Organism: Saccharomyces cerevisiae S288C.

Annotated activities:
- RPS17A acts in cytoplasmic translation [PMID 9559554]
- RPS17A has structural constituent of ribosome [PMID 9559554]
Other statements:
- RPS17A (part of cytosolic small ribosomal subunit) [PMID 9559554]